HBV Life Cycle and Therapeutic Targets
Development of Direct-acting Antiviral and Host-targeting Agents for Treatment of HBV Infection. Yuchen Xia, et al. Gastroenterology. 2019 Jan;156(2):311-324. PMC6340783, F1

The HBV cycle includes virus attachment, entry, uncoating, trafficking to nucleus, cccDNA formation, transcription, translation, encapsulation, secretion, and integration. HBV infection is initiated via interaction with heparan sulfate proteoglycans (HSGP), resulting in a large envelope protein that binds NTCP. After internalization, viral capsids are released and then directed to the nucleus, where the HBV genomes are released. In the nucleus, relaxed circular DNA genomes are converted into cccDNAs, which can persist in the nucleus of infected cells as a mini-chromosome and serve as template for viral RNA transcription. Viral mRNAs are transported to the cytoplasm, where they are translated into viral proteins. Together with the viral polymerase, the pgRNA is encapsulated and reverse transcribed within the nucleocapsid into progeny rcDNA. Mature nucleocapsids are then either directed to the MVB pathway for envelopment with HBV envelope proteins or re-directed to the nucleus to establish a cccDNA pool. dslDNA that contains capsid is also produced that can be integrated into the cellular genome or released as defective virion. Drugs or antiviral agents designed to target different steps of the HBV life cycle are shown in red.

Possible Homo sapiens genes, matched automatically to the figure's text: HSPG2, SDC2, SLC10A1, MANEA, ERVK-9, ERVK-11, ERVK-19
